A human gene variant entry

## Variations
  mutations; OmimVar: 603331

## Networks
  Regulation of kinetochore-microtubule interactions (nt06515)
  Cytoskeleton in neurons (nt06541)

## Diseases
  Neurodevelopmental disorder with microcephaly and structural brain anomalies (H02857)

Name of this variant: DYNC1I2 mutation
KEGG variant 1781v1, Homo sapiens
Type: Loss of function
Gene: DYNC1I2  dynein cytoplasmic 1 intermediate chain 2

## References
  Ansar M et al. Bi-allelic Variants in DYNC1I2 Cause Syndromic Microcephaly with Intellectual Disability, Cerebral Malformations, and Dysmorphic Facial Features. Am J Hum Genet 104:1073-1087 (2019) doi:10.1016/j.ajhg.2019.04.002
